Reaction: ritalinic acid + methanol = L-Methylphenidate + H2O
Not balanced or not checked.
Compounds:
- ritalinic acid (MNXM130329; chebi:83481), C13H17NO2, charge 0, SMILES O=C(O)C(C1=CC=CC=C1)C1CCCCN1
- methanol (MNXM729799; chebi:17790), CH4O, charge 0, SMILES [H]OC([H])([H])[H]
- L-Methylphenidate (MNXM168156; sabiorkM:27323)
- H2O (WATER; mnx:WATER), H2O, charge 0, SMILES [H]O[H]

The same reaction in each source database:
- SABIO-RK: H2O + L-Methylphenidate = Methanol + Ritalinic acid

Names: carboxylesterase
EC numbers: 3.1.1.1 (carboxylesterase)
Source identifiers: SABIO-RK 12039
MetaNetX MNXR131027
